SIX1 (SIX homeobox 1)
Signalling relations curated in SPIKE. Organism: Homo sapiens.

Member of: SIX homeobox (family)
Upstream: FOXI1 activates (+) SIX1 by transcription regulation [Bricaud 2006, PMID 17035528]
Upstream: CK2 inhibits (-) SIX1 by phosphorylation. lose of DNA binding features of this transcription factor, and thus reducing it affect on transcription ellevation of some genes, but promotion of the G2/M transition [Ford 2000, PMID 10801845]
Downstream: SIX1 activates (+) LFNG by translational regulation [Ozaki 2004, PMID 14695375]
Downstream: SIX1 activates (+) OTX2 by transcription regulation [Ozaki 2004, PMID 14695375]
Downstream: SIX1 inhibits (-) HMX3 by translational regulation [Ozaki 2004, PMID 14695375]
Downstream: SIX1 inhibits (-) DLX5 by transcription regulation [Ozaki 2004, PMID 14695375]
Downstream: SIX1 activates (+) OTX1 by transcription regulation [Ozaki 2004, PMID 14695375]
Downstream: SIX1 inhibits (-) DACH1 by transcription regulation [Ozaki 2004, PMID 14695375]
Downstream: SIX1 inhibits (-) DACH2 by transcription regulation [Ozaki 2004, PMID 14695375]
Downstream: SIX1 activates (+) Developmental regulation [Ozaki 2004, PMID 14695375]
Downstream: SIX1 activates (+) PAX2 by transcription regulation [Bricaud 2006, PMID 17035528]
Downstream: SIX1 inhibits (-) EYA1 by transcription regulation [Bricaud 2006, PMID 17035528]
Downstream: SIX1 activates (+) DACH1 by transcription regulation [Bricaud 2006, PMID 17035528]
Downstream: SIX1 activates (+) BMP4 [Zheng 2003, PMID 12874121]
Downstream: SIX1 activates (+) FGF10 by dephosphorylation [Zheng 2003, PMID 12874121]
Downstream: SIX1 activates (+) FGF3 [Zheng 2003, PMID 12874121]
Downstream: SIX1 activates (+) HMX3 by dephosphorylation [Zheng 2003, PMID 12874121]
Downstream: SIX1 activates (+) GATA3 by dephosphorylation [Zheng 2003, PMID 12874121]
Interacts with: EYA2 (IP) [PMID 16189514]; TLE1 (IP) [PMID 16189514]; ATP6V0D1 (IP) [PMID 16713569]; EYA1 [PMID 11734542, 15492887]; CSNK2B (IP) [PMID 16713569]; MDFI (IP) [PMID 16189514, 16713569]; TLE5 (IP) [PMID 16713569]; EYA4 (Y2H) [PMID 15492887]; CCDC85B (Y2H) [PMID 16189514]